2-halobenzoate 1,2-dioxygenase
Rhea reaction RHEA:21652

Enzyme classification: EC 1.14.12.13, 2-halobenzoate 1,2-dioxygenase
Equation: 2-chlorobenzoate + NADH + O2 + H(+) = catechol + chloride + CO2 + NAD(+)
Left side:
- 2-chlorobenzoate: CHEBI:28303; formula C7H4ClO2, charge -1; SMILES O=C([O-])c1ccccc1Cl
- NADH [NADH(2−)]: CHEBI:57945; formula C21H27N7O14P2, charge -2; SMILES NC(=O)C1=CN([C@@H]2O[C@H](COP(=O)([O-])OP(=O)([O-])OC[C@H]3O[C@@H](n4cnc5c(N)ncnc54)[C@H](O)[C@@H]3O)[C@@H](O)[C@H]2O)C=CC1
- O2 [dioxygen]: CHEBI:15379; formula O2, charge 0; SMILES O=O
- H(+) [hydron]: CHEBI:15378; formula H, charge 1; SMILES [H+]
Right side:
- catechol: CHEBI:18135; formula C6H6O2, charge 0; SMILES Oc1ccccc1O
- chloride: CHEBI:17996; formula Cl, charge -1; SMILES [Cl-]
- CO2 [carbon dioxide]: CHEBI:16526; formula CO2, charge 0; SMILES O=C=O
- NAD(+) [NAD(1−)]: CHEBI:57540; formula C21H26N7O14P2, charge -1; SMILES NC(=O)c1ccc[n+]([C@@H]2O[C@H](COP(=O)([O-])OP(=O)([O-])OC[C@H]3O[C@@H](n4cnc5c(N)ncnc54)[C@H](O)[C@@H]3O)[C@@H](O)[C@H]2O)c1
Reaction SMILES (left to right): O=C([O-])C1=C(Cl)C=CC=C1.NC(=O)C1=CN([C@@H]2O[C@H](COP(=O)([O-])OP(=O)([O-])OC[C@H]3O[C@@H](N4C=NC5=C4N=CN=C5N)[C@H](O)[C@@H]3O)[C@@H](O)[C@H]2O)C=CC1.O=O.[H+]>>OC1=C(O)C=CC=C1.[Cl-].O=C=O.NC(=O)C1=CC=C[N+]([C@@H]2O[C@H](COP(=O)([O-])OP(=O)([O-])OC[C@H]3O[C@@H](N4C=NC5=C4N=CN=C5N)[C@H](O)[C@@H]3O)[C@@H](O)[C@H]2O)=C1
Status: approved, chemically balanced.
Gene Ontology function: GO:0018626 2-halobenzoate 1,2-dioxygenase activity
Cross-references: MetaCyc 2-CHLOROBENZOATE-12-DIOXYGENASE-RXN; KEGG R01033
Specific form of: a 2-halobenzoate + NADH + O2 + H(+) = a halide anion + catechol + CO2 + NAD(+) (RHEA:53736)

Literature: PMID:2610934
